Ccl6: innate immunity interactions
Curated in InnateDB. Organism: Mus musculus.

Complex of 3 interactors (physical interaction; Ccl6 dna). pull down, PMID 20498053
Irf8 interacts with Ccl6 (physical association; Ccl6 dna). chromatin immunoprecipitation array, macrophage, ascites, PMID 21731497
Rxra interacts with Ccl6 (transcriptional regulation; Ccl6 dna). chromatin immunoprecipitation assay, macrophage, peritoneal macrophage, PMID 20498053